L-valine biosynthesis in Pseudomonas putida (strain W619)

Class: Amino-acid biosynthesis

Sub-pathway: L-valine from pyruvate
Step 2 of 4: Ketol-acid reductoisomerase (NADP(+)), gene ilvC (PputW619_0756), UniProt B1J2D7, EC 1.1.1.86
  (2R)-2,3-dihydroxy-3-methylbutanoate + NADP(+) = (2S)-2-acetolactate + NADPH + H(+) [RHEA:22068]
  (2R,3R)-2,3-dihydroxy-3-methylpentanoate + NADP(+) = (S)-2-ethyl-2-hydroxy-3-oxobutanoate + NADPH + H(+) [RHEA:13493]
  Cofactors: Mg(2+)
  Evidence for the pathway: by sequence model
Step 3 of 4: Dihydroxy-acid dehydratase, gene ilvD (PputW619_0336), UniProt B1J2M0, EC 4.2.1.9
  (2R)-2,3-dihydroxy-3-methylbutanoate => 3-methyl-2-oxobutanoate + H2O [RHEA:24809]
  (2R,3R)-2,3-dihydroxy-3-methylpentanoate => (S)-3-methyl-2-oxopentanoate + H2O [RHEA:27694]
  Cofactors: [2Fe-2S] cluster, Mg(2+)
  Function: Functions in the biosynthesis of branched-chain amino acids. Catalyzes the dehydration of (2R,3R)-2,3-dihydroxy-3-methylpentanoate (2,3-dihydroxy-3-methylvalerate) into 2-oxo-3-methylpentanoate (2-oxo-3-methylvalerate) and of (2R)-2,3-dihydroxy-3-methylbutanoate (2,3-dihydroxyisovalerate) into 2-oxo-3-methylbutanoate (2-oxoisovalerate), the penultimate precursor to L-isoleucine and L-valine, respectively.
  Evidence for the pathway: by sequence model
